eumelanin biosynthesis

Organisms with evidence: Homo sapiens, Mus musculus
Source: MetaCyc

Reactions in order:
1. L-dopachrome => 5,6-dihydroxyindole-2-carboxylate (EC 5.3.3.12; DOPACHROME-DELTA-ISOMERASE-RXN)
   enzyme: L-dopachrome tautomerase [Mus musculus], encoded by Dct (P29812)
2. 5,6-dihydroxyindole-2-carboxylate + oxygen + a reduced unknown electron carrier => indole-5,6-quinone-2-carboxylate + 2 H2O + an oxidized unknown electron carrier (RXN-11406)
   enzyme: 5,6-dihydroxyindole-2-carboxylate monooxygenase [Homo sapiens], encoded by TYR (P14679)
   enzyme: 5,6-dihydroxyindole-2-carboxylate monooxygenase [Mus musculus], encoded by Tyrp1 (P07147); inhibited by L-tyrosine (competitive), 2-phenylthiourea
3. H+ + L-dopachrome => 5,6-dihydroxyindole + CO2 (RXN-11403; spontaneous)
4. 5,6-dihydroxyindole + oxygen + a reduced unknown electron carrier => indole-5,6-quinone + 2 H2O + an oxidized unknown electron carrier (RXN-11404)
   enzyme: 5,6-dihydroxyindole monooxygenase [Homo sapiens], encoded by TYR (P14679)
5. indole-5,6-quinone + indole-5,6-quinone-2-carboxylate + 5,6-dihydroxyindole-2-carboxylate + 5,6-dihydroxyindole => melanochrome (RXN-11408)
   no enzyme is linked to this step in the database
   follows step 2
6. melanochrome => eumelanin (RXN-11444)
   no enzyme is linked to this step in the database

Genes (3): Dct, TYR, Tyrp1

Identifier: PWY-6498
Synonyms: melanochrome biosynthesis; melanogenesis
Pathway class: Other Biosynthesis
Expected taxonomic range: Eukaryota; Bacteria
References: PMID 9758418, 8027058, 18042623, 7813420, 7855068, 9822646, 4031539, 19374959, 11171088, 11775055, 7787879

Summary:
Eumelanin is a common type of melanin pigment, which is found in hair and skin. There are two types of eumelanin, black and brown, which differ by their pattern of polymer bonds. A small amount of black eumelanin in the absence of other pigments causes grey hair, while a small amount of brown eumelanin in the absence of other pigments causes yellow (blond) color hair.

Spectroscopic studies of the biosynthesis of eumelanin showed that it takes place in three chromophoric phases. The first phase corresponds to the formation of the red pigment L-dopachrome (λmax 475 nm) (see L-dopachrome biosynthesis). The second phase corresponds to a purple intermediate, which was designated melanochrome, with a broad absorption maximum at 540 nm, and the third phase is characterized by a general absorption due to eumelanin [Napolitano85].

The oxidation of L-dopachrome to melanochrome occurs spontaneously in vitro but has been shown to be under enzymatic control in vivo. L-dopachrome is converted into two compounds - a spontaneous decarboxylation to 5,6-dihydroxyindole, and an enzymatic tautomerization to 5,6-dihydroxyindole-2-carboxylate [PMID 4031539]. Both of these products are then oxidized to quinones, which are polymerized to form melanochrome and eventually eumelanin.

In vertebrates, the pathway involves the activities of three related proteins, all members of the tyrosinase gene family: tyrosinase (TYR), tyrosinase-related protein 1 (Tyrp1) and tyrosinase-related protein 2 (Dct).

The enzymatic activities of tyrosinase and tyrosinase-related protein 2 (L-dopachrome tautomerase) are well established. Tyrosinase is the initial, rate-limiting enzyme of melanogenesis, catalyzing the first two steps from L-tyrosine via L-dopa to dopaquinone, which goes through a series of spontaneous reactions yielding L-dopachrome (see L-dopachrome biosynthesis). Subsequently, the Dct-encoded L-dopachrome tautomerase converts L-dopachrome into 5,6-dihydroxyindole-2-carboxylate (DHICA).

The role of the third family member, Tyrp1, is less clear. Despite its structural similarity to Tyr and Dct, the enzymatic function of Tyrp1 is controversial and might be species-specific [PMID 11775055]. A 5,6-dihydroxyindole-2-carboxylate monooxygenase (DHICA oxidase) activity has been demonstrated for the murine Tyrp1 protein [PMID 8027058, 7813420, 7855068], but in humans TYR and not TYRP1 performs this function [PMID 9758418, 11171088]. As Tyr and Tyrp1 are part of the 'melanogenic complex' and are known to form heterodimers, it is possible that the main function of human Tyrp1 is to stabilize tyrosinase [PMID 7787879, 9822646, 18042623].

The two products of L-dopachrome oxidation, indole-5,6-quinone and indole-5,6-quinone-2-carboxylate, polymerize to form a mixture of different dimers and trimers, known under the name melanochrome. The polymerization can be induced by the presence of certain metal ions such as Ni2+ or Zn2+ [Napolitano85], but could also be catalyzed enzymatically by tyrosinase or by peroxidases. Different routes were shown to result in the formation of different compounds. For example, studies using 5,6-dihydroxyindole as substrate found that the predominant product was the 2-2'-linked dimer 2-(5,6-dihydroxy-1H-indol-2-yl)-1H-indole-5,6-diol when metal ions were added, but the 2-4'-linked dimer 2-(5,6-dihydroxy-1H-indol-4-yl)-1H-indole-5,6-diol when tyrosinase was added [Napolitano85]. When peroxidase was added to the reaction, the 2-4'-linked dimer was still formed, but a third product, the 2-7'-linked dimer 2-(5,6-dihydroxy-1H-indol-7-yl)-1H-indole-5,6-diol was also present [Prota91]. Similarly, when indole-5,6-quinone-2-carboxylate was used as substrate, the predominant product was the 4-4'-linked dimer 4-(2-carboxylato-5,6-dihydroxy-1H-indol-4-yl)-5,6-dihydroxy-1H-indole-2-carboxylate when metal ions were added, but the 4-7'-linked dimer 7-(2-carboxylato-5,6-dihydroxy-1H-indol-4-yl)-5,6-dihydroxy-1H-indole-2-carboxylate when tyrosinase was added [Prota91].

Defects in TYR result in various forms of albinism. Mutations in TYRP1 in mice result in brown fur, but mutations in the human gene result in a form of oculocutaneous albinism (OCA3).
